Glycolysis in Clostridium pasteurianum

Class: Carbohydrate degradation

Sub-pathway: D-glyceraldehyde 3-phosphate from glycerone phosphate
Step 1 of 1: Triosephosphate isomerase, gene tpiA, UniProt P81348, EC 5.3.1.1
  D-glyceraldehyde 3-phosphate = dihydroxyacetone phosphate [RHEA:18585]
  Location: Cytoplasm
  Evidence for the pathway: by sequence model

Sub-pathway: pyruvate from D-glyceraldehyde 3-phosphate
Step 1 of 5: Glyceraldehyde-3-phosphate dehydrogenase, gene gap, UniProt Q59309, EC 1.2.1.12
  D-glyceraldehyde 3-phosphate + phosphate + NAD(+) = (2R)-3-phospho-glyceroyl phosphate + NADH + H(+) [RHEA:10300]
  Location: Cytoplasm
  Evidence for the pathway: curator inference
Step 2 of 5: Putative phosphoglycerate kinase, gene pgk, UniProt P81346, EC 2.7.2.3
  (2R)-3-phosphoglycerate + ATP = (2R)-3-phospho-glyceroyl phosphate + ADP [RHEA:14801]
  Location: Cytoplasm
Step 5 of 5: Pyruvate kinase, gene pyk, UniProt P81344, EC 2.7.1.40
  pyruvate + ATP = phosphoenolpyruvate + ADP + H(+) [RHEA:18157]
  Cofactors: Mg(2+), K(+)
